Pathway figure: TAp63A acts as the central integrator for DNA damage signaling in oocytes
Paper: DNA Damaged Induced Cell Death in Oocytes. Jakob Gebel, et al. Molecules. 2020 Dec;25(23):5714. PMC7730327, F2
Possible Homo sapiens genes, matched automatically to the figure's text: ATM, ATR, BAX
Possible Mus musculus genes, matched automatically to the figure's text: Atm, Atr, Bax

Caption: TAp63α acts as the central integrator for DNA damage signaling in oocytes. Detection of either double-strand breaks or single-strand breaks activates the ATM/CHK2 or the ATR/CHK1 pathway, respectively. Phosphorylation of TAp63α on S582 by CHK2 or CHK1 recruits a second kinase, CK1, which adds four more phosphates. This leads to opening of the closed dimeric state. In its active tetrameric conformation, TAp63α acts as a transcriptional activator resulting in the expression of PUMA and NOXA which, in turn, activate Bax.
